Automatic matches of the figure's words to Homo sapiens gene names (unchecked): BMP6, NODAL, SMAD2, SMAD3, SMAD4, COL1A2

Caption: Schematic representation of perturbed TGF-β/Smad and mitogen-activated protein kinase signalling pathways in Dupuytren's fibroblasts. The TGF-β/Smad canonical Smad2/3 pathway and the noncanonical ERK1/2 mitogen-activated protein (MAP) kinase signalling pathways are depicted, as well as the PDGF-induced Ras/Raf/MEK/ERK1/2/MAP kinase pathway. TGF-β induces the production of PDGF and other growth factors. The symbols of corresponding downstream regulated genes are shown in italics. Inhibition by STI571, SB-431542 and PD98059 of the aberrantly overactivated signalling pathways in Dupuytren's fibroblasts is indicated. The mechanism by which BMP6 inhibits TGF-β expression and downstream responses is unclear. SB-431542 inhibits not only TGF-β/activin receptor-like kinase 5 (ALK5) signalling but also activin/ALK4 and nodal/ALK7 signalling. Our experiments do not rule out a role for these signalling pathways in Dupuytren's fibroblasts. Our data suggest that the TGF-β/Smad and PDGF/ERK MAP kinase pathways are targets for therapeutic intervention strategies to treat DD.
Paper: Elevated transforming growth factor β and mitogen-activated protein kinase pathways mediate fibrotic traits of Dupuytren's disease fibroblasts. Carola Krause, et al. Fibrogenesis Tissue Repair. 2011;4:14-14. PMC3148569, F6
Pathway figure: Perturbed TGFB/Smad and mitogen-activated protein kinase signalling pathways in Dupuytren's fibroblasts
